# ycgA

Organism: Bacillus subtilis 168
Source: DBTBS 4.1

Genes
Genes Synonyms Direction Genome position Function COG ID
ycgA
+ 325339..326772 COG1288S

Operon evidence: Northern blotting (1.2 kb transcript); upstream gene is on the opposite strand
Reference: BSORF

Promoters

No Data

Terminator

Terminator sequence Absolute position Position from stop codon Free energy [kcal/mol] Downstream of
TTGCTGCCCGCCGGCTTGTACGGCGGGCTTTTGAGTTATTCAT
     >>>>>>>>       <<<<<<<<
326781..326803
9..31
-19.6
ycgA
